Pathway: D-alanine degradation
Organism: Burkholderia pseudomallei (strain K96243)

Class: Amino-acid degradation

Sub-pathway: NH(3) and pyruvate from D-alanine
Step 1 of 1: D-amino acid dehydrogenase, gene dadA (BPSL2497), UniProt Q63S25, EC 1.4.99.-
  a D-alpha-amino acid + A + H2O = a 2-oxocarboxylate + AH2 + NH4(+) [RHEA:18125]
  Cofactors: FAD
  Function: Oxidative deamination of D-amino acids.
